A KEGG ortholog group

Reactions catalysed:
CDP-4-dehydro-3,6-dideoxy-D-glucose + NAD+ + H2O <=> CDP-4-dehydro-6-deoxy-D-glucose + NADH + H+ (R03391)
CDP-4-dehydro-3,6-dideoxy-D-glucose + NADP+ + H2O <=> CDP-4-dehydro-6-deoxy-D-glucose + NADPH + H+ (R03392)

Pathways:
O-Antigen nucleotide sugar biosynthesis (map00541)
Metabolic pathways (map01100)
Biosynthesis of nucleotide sugars (map01250)

Modules:
CDP-Tyv biosynthesis, Glc-1P => CDP-Par => CDP-Tyv (M01029)
CDP-Abe biosynthesis, Glc-1P => CDP-Abe (M01030)
CDP-Asc biosynthesis, Glc-1P => CDP-Asc (M01031)

Functional classification:
Enzymes > 1. Oxidoreductases > 1.17  Acting on CH or CH2 groups > 1.17.1  With NAD+ or NADP+ as acceptor > 1.17.1.1  CDP-4-dehydro-6-deoxyglucose reductase

The ortholog described above: CDP-4-dehydro-6-deoxyglucose reductase, E3
KEGG ortholog K00523
Symbol: ascD, ddhD, rfbI
EC: 1.17.1.1

Genes in model organisms:
Pseudomonas aeruginosa PAO1: PA5236

Cross-references:
COG: COG0543
GO: 0047099

References:
Wyk P and Reeves P. Identification and sequence of the gene for abequose synthase, which confers antigenic specificity on group B salmonellae: homology with galactose epimerase. J Bacteriol 171:5687-93 (1989) PMID:2793832
